Lichen planus
KEGG disease H01654
Category: Immune system disease; Skin disease

Lichen planus (LP) is a chronic inflammatory and immune mediated skin disease with characteristic clinical and histopathologic features. The skin and oral mucosa are the most frequently involved areas. Other mucous membranes (including the genitalia, esophagus, and conjunctiva) and skin appendages (e.g., scalp hair and nails) can also be affected. The etiology and pathogenesis of LP remain unclear. An autoimmune reaction in which CD8+-T lymphocytes attack basal keratinocytes leading to apoptosis of the cells has been favored. Various potential triggers, e.g. viral or bacterial antigens, metal ions, drugs or physical factors, could initiate the autoimmune process. Nonetheless, the role of the individual trigger factors is controversial. There is a significant association between lichen planus and infection with hepatitis C virus (HCV). The diagnosis of LP is based on the clinical presentation and should be confirmed by biopsy, if suspected. Histopathology is often conclusive, but in vesiculobullous cutaneous LP or erosive oral LP, direct immunofluorescence (DIF) studies can be an integral step in differentiating between LP and other diseases. With few exceptions, all forms of LP are treated with the same measures. Depending on the severity of the findings, topical and systemic treatment options are available.

Drugs
  Triamcinolone hexacetonide
  Methylprednisolone acetate

Classification
  Human diseases in ICD-11 classification > 14 Diseases of the skin > Inflammatory dermatoses > Papulosquamous dermatoses > EA91  Lichen planus

Cross-references
  ICD-11: EA91
  MeSH: D008010

References
  Le Cleach L and Chosidow O. Clinical practice. Lichen planus. N Engl J Med 366:723-32 (2012) doi:10.1056/NEJMcp1103641
  Gorouhi F et al. Cutaneous and mucosal lichen planus: a comprehensive review of clinical subtypes, risk factors, diagnosis, and prognosis. ScientificWorldJournal 2014:742826 (2014) doi:10.1155/2014/742826
  Wagner G et al. Clinical variants of lichen planus. J Dtsch Dermatol Ges 11:309-19 (2013) doi:10.1111/ddg.12031
